A lipid-related gene of Mus musculus (LIPID MAPS Proteome Database).

EC Number: 2.3.1.24
Catalytic Activity: Acyl-CoA + sphingosine = CoA + N- acylsphingosine.
Function: Dihydroceramide synthase. Catalyzes the acylation of sphingosine to form dihydroceramide, with high selectivity toward palmitoyl-CoA as acyl donor compared to stearoyl-CoA. Inhibited by fumonisin B1. {ECO:0000269 PubMed:12912983, ECO:0000269 PubMed:16100120}.
Pathway: Lipid metabolism; sphingolipid metabolism.
Similarity: Contains 1 homeobox DNA-binding domain. {ECO:0000255 PROSITE-ProRule:PRU00108}.
Similarity: Contains 1 TLC (TRAM/LAG1/CLN8) domain. {ECO:0000255 PROSITE-ProRule:PRU00205}.
Subcellular Location: Nucleus membrane {ECO:0000255 PROSITE- ProRule:PRU00108}; Multi-pass membrane protein {ECO:0000305}. Endoplasmic reticulum membrane {ECO:0000269 PubMed:12912983}; Multi-pass membrane protein {ECO:0000269 PubMed:12912983}.
Tissue Specificity: Ubiquitously expressed, with highest levels in testis and kidney. {ECO:0000269 PubMed:12912983, ECO:0000269 PubMed:15823095}.
KEGG pathways: Sphingolipid metabolism
BioCyc pathways: ceramide biosynthesis
GO function: DNA binding (IEA); sphingosine N-acyltransferase activity (IDA)
GO process: ceramide biosynthetic process (IDA); sphingolipid biosynthetic process (IDA)
GO component: endoplasmic reticulum (IDA); integral component of membrane (IEA); nucleus (IEA)
Domains: Homeobox domain; Homeodomain-like; Longevity assurance, LAG1/LAC1; TRAM/LAG1/CLN8 homology domain

This is Cers5, ceramide synthase 5 (Mus musculus).